# Rps6 (ribosomal protein S6)

Organism: Mus musculus
Source: PhosphoSitePlus regulatory sites

Modified sites with a known effect (5):
- S235 phosphorylation: IAKRRRLsSLRASTS | process: carcinogenesis, induced; carcinogenesis, inhibited; signaling pathway regulation; neural plasticity; cell growth, induced; autophagy, inhibited; translation, induced; transcription, inhibited | note: mTOR signaling | PMID 18851840; 23361300; 24577082; 33826903; 34342159; 34426542; 34695513; 35428325; 37068088; 37590136; 37772981
- S236 phosphorylation: AKRRRLSsLRASTSK | process: carcinogenesis, induced; carcinogenesis, inhibited; signaling pathway regulation; neural plasticity; cell growth, induced; autophagy, inhibited; translation, induced; transcription, inhibited | note: mTOR signaling | PMID 18851840; 23361300; 24577082; 33826903; 34342159; 34426542; 34695513; 35428325; 37068088; 37590136; 37772981
- S240 phosphorylation: RLSSLRAsTSKSESS | function: intracellular localization | process: carcinogenesis, induced; carcinogenesis, inhibited | PMID 23361300; 32726619; 33826903
- S244 phosphorylation: LRASTSKsESSQK__ | function: activity, induced; intracellular localization | process: neural plasticity; carcinogenesis, induced; carcinogenesis, inhibited; transcription, induced; transcription, altered | PMID 23361300; 26590421; 32726619; 33826903; 34344824; 34819370
- S247 phosphorylation: STSKSESsQK_____ | process: carcinogenesis, induced; transcription, induced; transcription, altered | PMID 23361300; 34344824; 34819370

Protein type: Translation
UniProt: P62754
